PSKH1: innate immunity interactions
Curated in InnateDB. Organism: Homo sapiens.

- SNTA1 physically interacts with PSKH1 (physical interaction). peptide array, PMID 15123239; unspecified method, PMID 15123239